L-tyrosine biosynthesis II

Organisms with evidence: Arabidopsis thaliana, Salinispora tropica, Escherichia coli str. K-12 substr. MG1655, Bacillus subtilis, Synechocystis sp. PCC 6803
Source: MetaCyc

Reaction steps:
1. chorismate <=> prephenate (EC 5.4.99.5; CHORISMATEMUT-RXN)
   enzyme: chorismate mutase [Arabidopsis thaliana], encoded by AtCM2 (At5g10870); located in cytosol
   enzyme: chorismate mutase [Salinispora tropica], encoded by Strop_3818 (A4XBF0)
   enzyme: chorismate mutase, gene not recorded (protein AroH); inhibited by prephenate
   enzyme: chorismate mutase [Escherichia coli], encoded by tyrA (b2600); inhibited by L-tyrosine, prephenate; located in cytosol
   enzyme: chorismate mutase [Arabidopsis thaliana], encoded by AtCM1 (At3g29200); activated by L-tryptophan (allosteric); inhibited by L-phenylalanine (allosteric), L-tyrosine (allosteric); located in chloroplast
   enzyme: chorismate mutase [Arabidopsis thaliana], encoded by CM3 (At1g69370); activated by L-tryptophan (allosteric); inhibited by L-tyrosine (allosteric), L-phenylalanine (allosteric); located in chloroplast
   enzyme: chorismate mutase [Escherichia coli], encoded by pheA (b2599); inhibited by (S)-2-hydroxyglutarate, prephenate (competitive), citrate (competitive), L-phenylalanine (allosteric), 2,4,6-trinitrobenzene sulfonate; located in cytosol
   enzyme: chorismate mutase [Bacillus subtilis], encoded by aroA
   enzyme: chorismate mutase [Bacillus subtilis], encoded by aroH; located in cytosol
2. prephenate + L-glutamate <=> L-arogenate + 2-oxoglutarate (EC 2.6.1.79; PREPHENATE-TRANSAMINE-RXN)
   enzyme: prephenate aminotransferase, gene not recorded
3. prephenate + L-aspartate <=> L-arogenate + oxaloacetate (EC 2.6.1.78; PREPHENATE-ASP-TRANSAMINE-RXN)
   enzyme: glutamate-prephenate aminotransferase, gene not recorded
   follows step 1
4. L-arogenate + NADP+ => L-tyrosine + CO2 + NADPH (EC 1.3.1.78; RXN-5682)
   enzyme: arogenate dehydrogenase [Arabidopsis thaliana], encoded by TyrAAT2 (At1g15710); inhibited by L-tyrosine (competitive)
   enzyme: arogenate dehydrogenase [Synechocystis sp. PCC 6803], encoded by tyrAa (P73906); inhibited by L-tyrosine (allosteric)
   enzyme: arogenate dehydrogenase [Arabidopsis thaliana], encoded by TyrAAT1 (At5g34930); inhibited by NADPH (competitive), L-tyrosine (competitive); located in plastid
   follows step 2

Genes (11): AtCM2, Strop_3818, tyrA, AtCM1, CM3, pheA, aroA, aroH, TyrAAT2, tyrAa, TyrAAT1

Identifier: PWY-3461
Synonyms: pretyrosine pathway
Pathway class: L-tyrosine Biosynthesis
Part of: superpathway of L-phenylalanine and L-tyrosine biosynthesis
Linked pathways: chorismate -> chorismate biosynthesis I
Expected taxonomic range: Viridiplantae; Fungi; Bacteria
Key reactions: arogenate dehydrogenase
